Reaction: Pyruvate + NAD+ + Coenzyme A <-> NADH + H+ + CO2 + Acetyl-CoA (SABIO-RK)

Azotobacter vinelandii: dihydrolipoyl dehydrogenase (EC 1.2.4.2 2.3.1.61 1.8.1.4), sucA (P20707), sucB (P20708), P18925, P18925. Source: Kinetic properties of the 2-oxoglutarate dehydrogenase complex from Azotobacter vinelandii. Evidence for the formation of a precatalytic complex with 2-oxoglutarate (PMID 10848975).
  Coenzyme A + NAD+ + Pyruvate => Acetyl-CoA + NADH + CO2; concentration(Enzyme) 0.03 to 0.07 mg/ml, Vmax 2e-07 ± 3.333e-08 mol s^-1 g^-1, concentration(NAD+) 0.0025 M, concentration(Pyruvate) 0.01 M, concentration(Coenzyme A) 5e-05 M
Bos taurus: dihydrolipoyl dehydrogenase (EC 1.2.4.1 2.3.1.12 1.8.1.4), DLD (F1N206). Source: Alpha-keto acid dehydrogenase complexes. XX. A kinetic study of the pyruvate dehydrogenase complex from bovine kidney (PMID 4357736).
  Coenzyme A + NAD+ + Pyruvate => H+ + NADH + CO2 + Acetyl-CoA; tissue kidney; rate law Ping Pong; pH 7.5, 30 °C; concentration(Pyruvate) 5e-05 to 0.0005 M, Km(NAD+) 7.8e-05 M, concentration(NAD+) 5e-05 to 0.0005 M, concentration(unknown compound) 0.016 to 0.02 mg/ml, concentration(Coenzyme A) 5e-05 to 0.0002 M, Km(Pyruvate) 4.2e-05 M, Km(Coenzyme A) 2e-05 M
Bos taurus: dihydrolipoyllysine-residue (2-methylpropanoyl)transferase (EC 1.2.4.4 2.3.1.168), BCKDHA (P11178), BCKDHB (P21839), DBT (P11181), BCKDHA (P11178). Source: Purification and characterization of branched chain alpha-keto acid dehydrogenase complex of bovine kidney (PMID 283398).
  NAD+ + Coenzyme A + Pyruvate => CO2 + Acetyl-CoA + H+ + NADH; tissue kidney; cofactor Thiamine diphosphate; pH 7.4, 30 °C; concentration(Thiamine diphosphate) 0.0002 M, Km(Pyruvate) 0.001 M, concentration(Pyruvate) 0 to 0.002 M, concentration(Coenzyme A) 0.00013 M, concentration(NAD+) 0.0025 M
Corynebacterium glutamicum: dihydrolipoyl dehydrogenase (EC 1.2.4.1 2.3.1.12 1.8.1.4).
  Coenzyme A + Pyruvate + NAD+ => H+ + Acetyl-CoA + CO2 + NADH; rate law Michaelis-Menten; recombinant; pH 7.7; concentration(Coenzyme A) 0.0002 M, concentration(NAD+) 0.002 M, concentration(Pyruvate) 0 to 0.006 M, Km(Pyruvate) 0.00169 M, Vmax 2.467e-06 mol s^-1 g^-1, concentration(Mg2+) 0.01 M, Vmax/Km(Pyruvate) 0.00145 l g^-1 s^-1, concentration(Thiamine diphosphate) 0.0009 M
Enterococcus faecalis: dihydrolipoyl dehydrogenase (EC 1.2.4.1 2.3.1.12 1.8.1.4), lpdA (Q835M1), aceF (Q835M2), pdhB (Q835M3), pdhA (Q835M4), aceF (Q835M2). Source: Isolation and characterisation of the pyruvate dehydrogenase complex of anaerobically grown Enterococcus faecalis NCTC 775 (PMID 1730230).
  Coenzyme A + Pyruvate + NAD+ => CO2 + NADH + Acetyl-CoA; rate law Michaelis-Menten; pH 7, 25 °C; concentration(Coenzyme A) 0.00013 M, concentration(NAD+) 0.001 M, Km(Pyruvate) 0.0012 M, concentration(Pyruvate) 0 to 0.005 M
Enterococcus faecalis: dihydrolipoyl dehydrogenase (EC 1.2.4.1 2.3.1.12 1.8.1.4), lpdA (Q835M1), aceF (Q835M2), pdhB (Q835M3), pdhA (Q835M4), pdhB (Q835M3). Source: Isolation and characterisation of the pyruvate dehydrogenase complex of anaerobically grown Enterococcus faecalis NCTC 775 (PMID 1730230).
  Pyruvate + Coenzyme A + NAD+ => CO2 + NADH + Acetyl-CoA; rate law Michaelis-Menten; pH 7, 25 °C; concentration(NAD+) 0.001 M, Vmax 0.0001467 katal g^-1, Km(Pyruvate) 0.0007 M, concentration(Pyruvate) 0 to 0.005 M, concentration(Coenzyme A) 0.00013 M
Escherichia coli: pyruvate dehydrogenase (acetyl-transferring) (EC 1.2.4.1). Source: Solvent isotope effect on the reaction catalysed by the pyruvate dehydrogenase complex from Escherichia coli (PMID 12751797).
  NAD+ + Coenzyme A + Pyruvate => CO2 + Acetyl-CoA + NADH; pH 7.5, 37 °C; Vmax 6.263e-06 mol/s, concentration(Coenzyme A) 0.0001 M, concentration(Pyruvate) 0 to 0.001 M, Km(Pyruvate) 0.000321 M, concentration(NAD+) 0.0025 M
  NAD+ + Pyruvate + Coenzyme A => NADH + CO2 + Acetyl-CoA; pH 7.5, 37 °C; concentration(Coenzyme A) 0.0001 M, concentration(Pyruvate) 0 to 0.001 M, Vmax 3.682e-06 mol/s, Km(Pyruvate) 0.000356 M, concentration(NAD+) 0.0025 M
Escherichia coli: pyruvate dehydrogenase (acetyl-transferring) (EC 1.2.4.1). Source: Variant tricarboxylic acid cycle in Mycobacterium tuberculosis: identification of alpha-ketoglutarate decarboxylase (PMID 16027371).
  Coenzyme A + Pyruvate + NAD+ => Acetyl-CoA + NADH + CO2 + H+; cofactor Mg2+, Thiamine diphosphate; concentration(Thiamine diphosphate) 0.0002 M, concentration(Coenzyme A) 0.000165 M, Vmax 3.433e-06 mol s^-1 g^-1, concentration(Mg2+) 0.001 M, concentration(Pyruvate) 0.001 M, concentration(NAD+) 0.002 M
Escherichia coli: pyruvate dehydrogenase (acetyl-transferring) (EC 1.2.4.1), aceE (P0AFG8). Source: Solvent isotope effect on the reaction catalysed by the pyruvate dehydrogenase complex from Escherichia coli (PMID 12751797).
  NAD+ + Coenzyme A + Pyruvate => Acetyl-CoA + NADH + CO2; pH 7.5, 37 °C; concentration(Pyruvate) 0 to 0.001 M, concentration(NAD+) 0.0025 M, Vmax 2.4e-07 mol/s, Km(Pyruvate) 4.2e-05 M, concentration(Coenzyme A) 0.0001 M
  NAD+ + Coenzyme A + Pyruvate => NADH + Acetyl-CoA + CO2; pH 7.5, 37 °C; concentration(NAD+) 0.0025 M, concentration(Coenzyme A) 0.0001 M, Vmax 1.183e-07 mol/s, Km(Pyruvate) 3.7e-05 M, concentration(Pyruvate) 0 to 0.001 M
  NAD+ + Pyruvate + Coenzyme A => CO2 + Acetyl-CoA + NADH; cofactor Thiamine diphosphate; concentration(Thiamine diphosphate) 1e-07 to 0.0002 M, Kd(Thiamine diphosphate) 4.28e-06 M, concentration(NAD+) 0.0025 M, concentration(Coenzyme A) 0.0001 M, Vmax 9.683e-07 mol/s, concentration(Pyruvate) 0.001 M
  Coenzyme A + Pyruvate + NAD+ => NADH + Acetyl-CoA + CO2; cofactor Thiamine diphosphate; concentration(Pyruvate) 0.001 M, concentration(NAD+) 0.0025 M, Kd(Thiamine diphosphate) 1.58e-06 M, concentration(Coenzyme A) 0.0001 M, concentration(Thiamine diphosphate) 1e-07 to 0.0002 M, Vmax 6.183e-07 mol/s
Escherichia coli: dihydrolipoyl dehydrogenase (EC 1.2.4.1 2.3.1.12 1.8.1.4).
  Coenzyme A + Pyruvate + NAD+ => Acetyl-CoA + NADH + CO2 + H+; rate law Hill Cooperativity; pH 8, 27 °C; Hill coefficient(Thiamine diphosphate) 1, concentration(NAD+) 0.0025 M, concentration(Pyruvate) 0.002 M, concentration(unknown compound) 0.01 mg/ml, concentration(Thiamine diphosphate) 0 to 1e-06 M, S_half(Thiamine diphosphate) 2.6e-06 M, concentration(Coenzyme A) 0.00013 M
  Coenzyme A + Pyruvate + NAD+ => H+ + Acetyl-CoA + NADH + CO2; rate law Hill Cooperativity; pH 8, 27 °C; concentration(unknown compound) 0.014 mg/ml, concentration(Coenzyme A) 0.00047 M, concentration(Pyruvate) 0 to 0.0025 M, Hill coefficient(Pyruvate) 1.13, concentration(Thiamine diphosphate) 2e-07 M, S_half(Pyruvate) 0.00021 M, concentration(NAD+) 0.0025 M
Escherichia coli: dihydrolipoyl dehydrogenase (EC 1.2.4.1 2.3.1.12 1.8.1.4), aceE (P0AFG8), aceF (P06959), lpdA (P0A9P0). Source: Inhibition of the Escherichia coli pyruvate dehydrogenase complex E1 subunit and its tyrosine 177 variants by thiamin 2-thiazolone and thiamin 2-thiothiazolone diphosphates. Evidence for reversible tight-binding inhibition (PMID 11583990).
  NAD+ + Pyruvate + Coenzyme A => Acetyl-CoA + NADH + H+ + CO2; cofactor Thiamine diphosphate, Mg2+; recombinant; pH 8, 30 °C; Km(Pyruvate) 0.000515 ± 1.4e-05 M, kcat 28.89 ± 1.31 s^-1, concentration(Thiamine diphosphate) 0.0002 M, concentration(Coenzyme A) 0.0001 to 0.0002 M, kcat/Km(Pyruvate) 5.6e+04 M^-1 s^-1, concentration(NAD+) 0.0025 M, concentration(Mg2+) 0.001 M
  NAD+ + Coenzyme A + Pyruvate => Acetyl-CoA + H+ + NADH + CO2; cofactor Thiamine diphosphate, Mg2+; rate law Hill Cooperativity; recombinant; pH 8, 30 °C; concentration(Pyruvate) 0.002 M, concentration(Coenzyme A) 0.0001 to 0.0002 M, concentration(Thiamine diphosphate) 2e-07 to 0.0002 M, concentration(Mg2+) 0.001 M, kcat/Km(Thiamine diphosphate) 1.8e+07 M^-1 s^-1, kcat 28.89 ± 1.31 s^-1, Km(Thiamine diphosphate) 0.00158 ± 0.0002 M, Hill coefficient(Thiamine diphosphate) 1.38 ± 0.19, concentration(NAD+) 0.0025 M
  NAD+ + Pyruvate + Coenzyme A => NADH + H+ + Acetyl-CoA + CO2; cofactor Mg2+, Thiamine diphosphate; concentration(Coenzyme A) 0.0001 to 0.0002 M, kcat/Km(Pyruvate) 1.2e+04 M^-1 s^-1, Km(Pyruvate) 0.00028 ± 2.7e-05 M, concentration(Thiamine diphosphate) 0.0002 M, kcat 3.31 ± 0.25 s^-1, concentration(NAD+) 0.0025 M, concentration(Mg2+) 0.001 M, concentration(Mg2+) 0.001 M, Km(Pyruvate) 0.00028 ± 2.7e-05 M, concentration(NAD+) 0.0025 M, concentration(Coenzyme A) 0.0001 to 0.0002 M, kcat 3.31 ± 0.25 s^-1, kcat/Km(Pyruvate) 1.2e+04 M^-1 s^-1, concentration(Thiamine diphosphate) 0.0002 M, concentration(Mg2+) 0.001 M, kcat/Km(Pyruvate) 1.2e+04 M^-1 s^-1, concentration(Thiamine diphosphate) 0.0002 M, kcat 3.31 ± 0.25 s^-1, Km(Pyruvate) 0.00028 ± 2.7e-05 M, concentration(NAD+) 0.0025 M, concentration(Coenzyme A) 0.0001 to 0.0002 M
  Coenzyme A + NAD+ + Pyruvate => H+ + CO2 + NADH + Acetyl-CoA; cofactor Thiamine diphosphate, Mg2+; Km(Thiamine diphosphate) 0.00665 ± 0.00047 M, concentration(Mg2+) 0.001 M, concentration(Pyruvate) 0.002 M, kcat/Km(Thiamine diphosphate) 4.98e+05 M^-1 s^-1, concentration(Thiamine diphosphate) 2e-07 to 0.0002 M, concentration(Coenzyme A) 0.0001 to 0.0002 M, Hill coefficient(Thiamine diphosphate) 1, concentration(NAD+) 0.0025 M, kcat 3.31 ± 0.25 s^-1, kcat 3.31 ± 0.25 s^-1, kcat/Km(Thiamine diphosphate) 4.98e+05 M^-1 s^-1, concentration(Coenzyme A) 0.0001 to 0.0002 M, concentration(NAD+) 0.0025 M, concentration(Mg2+) 0.001 M, Km(Thiamine diphosphate) 0.00665 ± 0.00047 M, Hill coefficient(Thiamine diphosphate) 1, concentration(Thiamine diphosphate) 2e-07 to 0.0002 M, concentration(Pyruvate) 0.002 M, concentration(Coenzyme A) 0.0001 to 0.0002 M, concentration(NAD+) 0.0025 M, concentration(Thiamine diphosphate) 2e-07 to 0.0002 M, kcat/Km(Thiamine diphosphate) 4.98e+05 M^-1 s^-1, concentration(Mg2+) 0.001 M, Hill coefficient(Thiamine diphosphate) 1, concentration(Pyruvate) 0.002 M, Km(Thiamine diphosphate) 0.00665 ± 0.00047 M, kcat 3.31 ± 0.25 s^-1
  Coenzyme A + NAD+ + Pyruvate => CO2 + Acetyl-CoA + NADH + H+; inhibited by Thiamine 2-thiazolone diphosphate; cofactor Thiamine diphosphate, Mg2+; rate law Competitive inhibition (tight-binding); recombinant; pH 8, 30 °C; Ki(Thiamine 2-thiazolone diphosphate) 3e-09 ± 1e-09 M, concentration(unknown compound) 2.5e-09 M, concentration(Thiamine diphosphate) 3e-05 M, concentration(Thiamine 2-thiazolone diphosphate) 2e-09 to 3.5e-06 M, concentration(Mg2+) 0.002 M, concentration(NAD+) 0.0025 M, concentration(Pyruvate) 0.002 M, concentration(Coenzyme A) 0.0001 to 0.0002 M
  NAD+ + Coenzyme A + Pyruvate => H+ + CO2 + Acetyl-CoA + NADH; inhibited by Thiamine 2-thiothiazolone diphosphate; cofactor Mg2+, Thiamine diphosphate; rate law Competitive inhibition (tight-binding); recombinant; pH 8, 30 °C; concentration(Pyruvate) 0.002 M, concentration(unknown compound) 2.5e-09 M, concentration(NAD+) 0.0025 M, concentration(Thiamine 2-thiothiazolone diphosphate) 5e-09 to 3.5e-06 M, concentration(Coenzyme A) 0.0001 to 0.0002 M, Ki(Thiamine 2-thiothiazolone diphosphate) 6.4e-08 ± 2.2e-08 M, concentration(Mg2+) 0.001 M, concentration(Thiamine diphosphate) 3e-05 M
  Coenzyme A + Pyruvate + NAD+ => NADH + H+ + Acetyl-CoA + CO2; cofactor Thiamine diphosphate, Mg2+; Km(Pyruvate) 0.000531 ± 7.9e-05 M, concentration(Mg2+) 0.001 M, concentration(NAD+) 0.0025 M, concentration(Thiamine diphosphate) 0.0002 M, concentration(Coenzyme A) 0.0001 to 0.0002 M, concentration(NAD+) 0.0025 M, Km(Pyruvate) 0.000531 ± 7.9e-05 M, concentration(Thiamine diphosphate) 0.0002 M, concentration(Mg2+) 0.001 M, concentration(Coenzyme A) 0.0001 to 0.0002 M, concentration(Coenzyme A) 0.0001 to 0.0002 M, concentration(NAD+) 0.0025 M, concentration(Mg2+) 0.001 M, Km(Pyruvate) 0.000531 ± 7.9e-05 M, concentration(Thiamine diphosphate) 0.0002 M
Escherichia coli: dihydrolipoyl dehydrogenase (EC 1.2.4.1 2.3.1.12 1.8.1.4), aceE (P0AFG8), aceF (P06959), lpdA (P0A9P0). Source: Effect of substitutions in the thiamin diphosphate-magnesium fold on the activation of the pyruvate dehydrogenase complex from Escherichia coli by cofactors and substrate (PMID 8969175).
  Coenzyme A + NAD+ + Pyruvate => H+ + NADH + Acetyl-CoA + CO2; cofactor Thiamine diphosphate; rate law Hill Cooperativity; pH 8, 27 °C; S_half(Thiamine diphosphate) 2.6e-06 M, concentration(Thiamine diphosphate) 0 to 1e-06 M, concentration(NAD+) 0.0025 M, concentration(Coenzyme A) 0.00013 M, concentration(Pyruvate) 8e-05 M, concentration(unknown compound) 0.01 mg/ml, Hill coefficient(Thiamine diphosphate) 1.46
  NAD+ + Pyruvate + Coenzyme A => NADH + CO2 + H+ + Acetyl-CoA; cofactor Thiamine diphosphate; rate law Hill Cooperativity; pH 8, 27 °C; S_half(Thiamine diphosphate) 2.6e-06 M, concentration(Coenzyme A) 0.00013 M, concentration(Pyruvate) 8e-05 M, concentration(unknown compound) 0.01 mg/ml, concentration(NAD+) 0.0025 M, Hill coefficient(Thiamine diphosphate) 1, concentration(Thiamine diphosphate) 1e-06 to 6e-06 M
  Coenzyme A + Pyruvate + NAD+ => CO2 + H+ + NADH + Acetyl-CoA; cofactor Thiamine diphosphate; rate law Hill Cooperativity; pH 8, 27 °C; Hill coefficient(Thiamine diphosphate) 0.79, concentration(Pyruvate) 0.002 M, concentration(Coenzyme A) 0.00013 M, S_half(Thiamine diphosphate) 2.6e-06 M, concentration(NAD+) 0.0025 M, concentration(Thiamine diphosphate) 1e-06 to 6e-06 M, concentration(unknown compound) 0.01 mg/ml
  Coenzyme A + NAD+ + Pyruvate => CO2 + NADH + Acetyl-CoA + H+; cofactor Thiamine diphosphate; rate law Hill Cooperativity; pH 8, 27 °C; concentration(unknown compound) 0.01 mg/ml, concentration(NAD+) 0.0025 M, concentration(Coenzyme A) 0.00013 M, Hill coefficient(Thiamine diphosphate) 0.99, S_half(Thiamine diphosphate) 2.8e-06 M, Kd(Thiamine diphosphate) 3.73e-06 M, concentration(Pyruvate) 0.002 M
  Coenzyme A + Pyruvate + NAD+ => Acetyl-CoA + NADH + CO2 + H+; cofactor Thiamine diphosphate; rate law Hill Cooperativity; pH 8, 27 °C; concentration(Pyruvate) 0 to 0.0025 M, concentration(unknown compound) 0.014 mg/ml, concentration(NAD+) 0.0025 M, Hill coefficient(Pyruvate) 1.24, concentration(Coenzyme A) 0.00047 M, S_half(Pyruvate) 0.00022 M, concentration(Thiamine diphosphate) 2e-07 M
  Coenzyme A + Pyruvate + NAD+ => Acetyl-CoA + H+ + NADH + CO2; cofactor Thiamine diphosphate; concentration(Enzyme) 0.014 mg/ml, concentration(Coenzyme A) 0.00047 M, Hill coefficient(Pyruvate) 0.84, concentration(Thiamin diphosphate) 2e-07 M, concentration(Pyruvate) 0 to 0.008 M, S_half(Pyruvate) 0.0023 M, concentration(NAD+) 0.0025 M, Hill coefficient(Pyruvate) 0.84, concentration(Enzyme) 0.014 mg/ml, concentration(NAD+) 0.0025 M, concentration(Pyruvate) 0 to 0.008 M, concentration(Thiamin diphosphate) 2e-07 M, concentration(Coenzyme A) 0.00047 M, S_half(Pyruvate) 0.0023 M, S_half(Pyruvate) 0.0023 M, concentration(Pyruvate) 0 to 0.008 M, concentration(NAD+) 0.0025 M, concentration(Coenzyme A) 0.00047 M, Hill coefficient(Pyruvate) 0.84, concentration(Thiamin diphosphate) 2e-07 M, concentration(Enzyme) 0.014 mg/ml
  Pyruvate + Coenzyme A + NAD+ => NADH + H+ + Acetyl-CoA + CO2; cofactor Thiamine diphosphate; concentration(NAD+) 0.0025 M, concentration(Coenzyme A) 0.00013 M, Kd(Thiamin diphosphate) 1.229e-05 M, concentration(Enzyme) 0.01 mg/ml, concentration(Pyruvate) 0 M, concentration(Coenzyme A) 0.00013 M, concentration(NAD+) 0.0025 M, Kd(Thiamin diphosphate) 1.229e-05 M, concentration(Enzyme) 0.01 mg/ml, concentration(Pyruvate) 0 M, concentration(NAD+) 0.0025 M, concentration(Pyruvate) 0 M, concentration(Enzyme) 0.01 mg/ml, Kd(Thiamin diphosphate) 1.229e-05 M, concentration(Coenzyme A) 0.00013 M
Homo sapiens: pyruvate dehydrogenase (acetyl-transferring) (EC 1.2.4.1), PDHA1 (P08559), PDHB (P11177), PDHB (P11177). Source: An improved spectrophotometric assay of pyruvate dehydrogenase in lactate dehydrogenase contaminated mitochondrial preparations from human skeletal muscle (PMID 8548923).
  NAD+ + Pyruvate + Coenzyme A => Acetyl-CoA + H+ + CO2 + NADH; tissue skeletal muscle; rate law Michaelis-Menten; pH 7.8, 37 °C; Km(Pyruvate) 3e-05 to 4e-05 M, concentration(NAD+) 0.0005 M, Vmax 8.333e-07 to 2e-06 mol s^-1 g^-1, concentration(Pyruvate) 0 to 0.0015 M, concentration(Coenzyme A) 0.0002 M
Homo sapiens: dihydrolipoyl dehydrogenase (EC 1.2.4.1 2.3.1.12 1.8.1.4).
  Coenzyme A + NAD+ + Pyruvate => Acetyl-CoA + CO2 + H+ + NADH; recombinant; pH 7.8, 30 °C; specific enz. activity 0.00027 ± 1e-05 katal g^-1, Km(Pyruvate) 7.72e-05 ± 3.5e-06 M, Km(Thiamine diphosphate) 9e-08 ± 2e-08 M, concentration(NAD+) 0.0005 M, concentration(Pyruvate) 2e-05 to 0.0004 M, concentration(Thiamine diphosphate) 5e-08 ± 2e-05 M
  Coenzyme A + Pyruvate + NAD+ => NADH + H+ + CO2 + Acetyl-CoA; rate law Michaelis-Menten; pH 7.5, 30 °C; Km(Pyruvate) 2.5e-05 M, concentration(Thiamine diphosphate) 0.0002 M, concentration(Pyruvate) 0 to 5e-06 M
  Pyruvate + Coenzyme A + NAD+ => NADH + CO2 + Acetyl-CoA + H+; rate law Michaelis-Menten; pH 7.5, 30 °C; Km(Coenzyme A) 1.3e-05 M, concentration(Coenzyme A) 0 to 5e-06 M, concentration(Thiamine diphosphate) 0.0002 M
  Coenzyme A + Pyruvate + NAD+ => CO2 + NADH + H+ + Acetyl-CoA; rate law Michaelis-Menten; pH 7.5, 30 °C; concentration(Thiamine diphosphate) 0.0002 M, Km(NAD+) 5e-05 M
  Pyruvate + Coenzyme A + NAD+ => CO2 + H+ + NADH + Acetyl-CoA; rate law Competitive product inhibition; pH 7.5, 30 °C; concentration(Coenzyme A) 0 to 5e-06 M, Ki(Acetyl-CoA) 3.5e-05 M, concentration(Acetyl-CoA) 5e-06 to 0.0001 M, concentration(Thiamine diphosphate) 0.0002 M
  Coenzyme A + Pyruvate + NAD+ => NADH + Acetyl-CoA + CO2 + H+; rate law Competitive product inhibition; pH 7.5, 30 °C; Ki(NADH) 3.6e-05 M, concentration(NADH) 0 to 5e-05 M, concentration(Thiamine diphosphate) 0.0002 M
Homo sapiens: dihydrolipoyl dehydrogenase (EC 1.2.4.1 2.3.1.12 1.8.1.4). Source: Regulation of pyruvate dehydrogenase activity through phosphorylation at multiple sites (PMID 11485553).
  Coenzyme A + NAD+ + Pyruvate => CO2 + H+ + NADH + Acetyl-CoA; cofactor Thiamine diphosphate; concentration(Pyruvate) 2e-05 to 0.0004 M, Km(Thiamine diphosphate) 1e-07 ± 1e-08 M, specific enz. activity 0.000255 ± 1.333e-05 katal g^-1, Km(Pyruvate) 7.05e-05 ± 3.5e-06 M, concentration(Thiamine diphosphate) 5e-08 to 2e-05 M, concentration(NAD+) 0.0005 M, Km(Thiamine diphosphate) 1e-07 ± 1e-08 M, concentration(Pyruvate) 2e-05 to 0.0004 M, concentration(NAD+) 0.0005 M, concentration(Thiamine diphosphate) 5e-08 to 2e-05 M, Km(Pyruvate) 7.05e-05 ± 3.5e-06 M, specific enz. activity 0.000255 ± 1.333e-05 katal g^-1, specific enz. activity 0.000255 ± 1.333e-05 katal g^-1, Km(Pyruvate) 7.05e-05 ± 3.5e-06 M, concentration(Pyruvate) 2e-05 to 0.0004 M, concentration(Thiamine diphosphate) 5e-08 to 2e-05 M, concentration(NAD+) 0.0005 M, Km(Thiamine diphosphate) 1e-07 ± 1e-08 M
Homo sapiens: dihydrolipoyl dehydrogenase (EC 1.2.4.4 2.3.1.168 1.8.1.4).
  NAD+ + Pyruvate + Coenzyme A => CO2 + Acetyl-CoA + H+ + NADH; rate law Michaelis-Menten; pH 7.2, 37 °C; concentration(NAD+) 0.001 M, Km(NAD+) 4.7e-05 M, Km(Coenzyme A) 2.5e-05 M, Vmax/Km(Pyruvate) 0.006667 l g^-1 s^-1, Vmax 7.167e-06 mol s^-1 g^-1, Km(Pyruvate) 0.00098 M, concentration(Coenzyme A) 0.0002 M, concentration(Thiamine diphosphate) 0.0002 M
Lactococcus lactis subsp. lactis: dihydrolipoyl dehydrogenase (EC 1.2.4.1 2.3.1.12 1.8.1.4). Source: Isolation, characterization, and physiological role of the pyruvate dehydrogenase complex and alpha-acetolactate synthase of Lactococcus lactis subsp. lactis bv. diacetylactis (PMID 1624471).
  Coenzyme A + Pyruvate + NAD+ => CO2 + H+ + Acetyl-CoA + NADH; cofactor Thiamine diphosphate; rate law Hill Cooperativity; Hill coefficient(Pyruvate) 0.7, concentration(Pyruvate) 0 to 0.2 M, S_half(Pyruvate) 0.001 M, Vmax 0.00011 katal g^-1
  Pyruvate + NAD+ + Coenzyme A => CO2 + Acetyl-CoA + NADH + H+; cofactor Thiamine diphosphate; Km(Thiamine diphosphate) 8.2e-06 M
Mycobacterium bovis: pyruvate dehydrogenase (acetyl-transferring) (EC 1.2.4.1). Source: Variant tricarboxylic acid cycle in Mycobacterium tuberculosis: identification of alpha-ketoglutarate decarboxylase (PMID 16027371).
  NAD+ + Pyruvate + Coenzyme A => Acetyl-CoA + H+ + CO2 + NADH; cofactor Mg2+, Thiamine diphosphate; concentration(Thiamine diphosphate) 0.0002 M, concentration(Mg2+) 0.001 M, concentration(Pyruvate) 0.001 M, concentration(NAD+) 0.002 M, Vmax 7.333e-08 mol s^-1 g^-1, concentration(Coenzyme A) 0.000165 M
Mycobacterium smegmatis: pyruvate dehydrogenase (acetyl-transferring) (EC 1.2.4.1). Source: Variant tricarboxylic acid cycle in Mycobacterium tuberculosis: identification of alpha-ketoglutarate decarboxylase (PMID 16027371).
  Pyruvate + Coenzyme A + NAD+ => H+ + Acetyl-CoA + CO2 + NADH; cofactor Thiamine diphosphate, Mg2+; concentration(Coenzyme A) 0.000165 M, Vmax 5.567e-07 mol s^-1 g^-1, concentration(Mg2+) 0.001 M, concentration(Pyruvate) 0.001 M, concentration(NAD+) 0.002 M, concentration(Thiamine diphosphate) 0.0002 M
Mycobacterium tuberculosis: pyruvate dehydrogenase (acetyl-transferring) (EC 1.2.4.1). Source: Variant tricarboxylic acid cycle in Mycobacterium tuberculosis: identification of alpha-ketoglutarate decarboxylase (PMID 16027371).
  NAD+ + Pyruvate + Coenzyme A => Acetyl-CoA + NADH + H+ + CO2; cofactor Mg2+, Thiamine diphosphate; concentration(NAD+) 0.002 M, concentration(Pyruvate) 0.001 M, Vmax 1.067e-06 mol s^-1 g^-1, concentration(Thiamine diphosphate) 0.0002 M, concentration(Mg2+) 0.001 M, concentration(Coenzyme A) 0.000165 M
Mycobacterium tuberculosis: dihydrolipoyl dehydrogenase (EC 1.2.4.1 2.3.1.12 1.8.1.4), aceE (P9WIS9), dlaT (P9WIS7), lpdC (P9WHH9). Source: Mycobacterium tuberculosis appears to lack alpha-ketoglutarate dehydrogenase and encodes pyruvate dehydrogenase in widely separated genes (PMID 16045627).
  Pyruvate + NAD+ + Coenzyme A => H+ + CO2 + Acetyl-CoA + NADH; cofactor Mg2+, Thiamine diphosphate; recombinant; pH 7, 22 °C; concentration(Mg2+) 0.001 M, concentration(unknown compound) 1e-06 M, concentration(Coenzyme A) 0.000165 M, concentration(Pyruvate) 0.001 M, concentration(NAD+) 0.002 M, Km(Pyruvate) 4.7e-05 M, Km(NAD+) 6.6e-05 M, concentration(Thiamine diphosphate) 0.0002 M, concentration(unknown compound) 1e-06 M, concentration(unknown compound) 2e-06 M
  Coenzyme A + NAD+ + Pyruvate => H+ + Acetyl-CoA + NADH + CO2; cofactor Thiamine diphosphate, Mg2+; concentration(Enzyme) 1e-06 M, concentration(Mg2+) 0.001 M, concentration(TPP) 0.0002 M, concentration(Pyruvate) 0.001 M, concentration(NAD+) 0.002 M, concentration(Coenzyme A) 0.000165 M, concentration(Enzyme) 2e-06 M, IC50(Acetyl-CoA) 0.001 M, concentration(Enzyme) 1e-06 M, concentration(Enzyme) 2e-06 M, IC50(Acetyl-CoA) 0.001 M, concentration(Coenzyme A) 0.000165 M, concentration(Mg2+) 0.001 M, concentration(Enzyme) 1e-06 M, concentration(Pyruvate) 0.001 M, concentration(Enzyme) 1e-06 M, concentration(TPP) 0.0002 M, concentration(NAD+) 0.002 M, concentration(Enzyme) 2e-06 M, concentration(TPP) 0.0002 M, concentration(Pyruvate) 0.001 M, concentration(Enzyme) 1e-06 M, concentration(NAD+) 0.002 M, concentration(Mg2+) 0.001 M, IC50(Acetyl-CoA) 0.001 M, concentration(Coenzyme A) 0.000165 M, concentration(Enzyme) 1e-06 M
Oryctolagus cuniculus: dihydrolipoyllysine-residue (2-methylpropanoyl)transferase (EC 1.2.4.4 2.3.1.168). Source: Isolation of rabbit liver branched chain alpha-ketoacid dehydrogenase and regulation by phosphorylation (PMID 7142221).
  Pyruvate + NAD+ + Coenzyme A => NADH + H+ + CO2 + Acetyl-CoA; tissue liver; cofactor Thiamine diphosphate; rate law Michaelis-Menten; pH 7.5, 30 °C; Km(Pyruvate) 0.00072 ± 7e-05 M, concentration(Pyruvate) 0 to 0.0002 M, concentration(Coenzyme A) 0.0004 M, Vmax 1.367e-05 ± 5e-07 mol s^-1 g^-1, concentration(NAD+) 0.001 M, concentration(Thiamine diphosphate) 0.0004 M
Pisum sativum: pyruvate dehydrogenase (acetyl-transferring) (EC 1.2.4.1), P52902, P52904. Source: Comparison of the Kinetic Behavior toward Pyridine Nucleotides of NAD-Linked Dehydrogenases from Plant Mitochondria (PMID 16667685).
  Pyruvate + NAD+ + Coenzyme A => CO2 + NADH + Acetyl-CoA + H+; tissue leaf; cofactor Thiamine diphosphate; rate law Competitive product inhibition; pH 7.5, 25 °C; concentration(Thiamine diphosphate) 0.0004 M, concentration(Pyruvate) 0.02 M, Km(NAD+) 0.00014 ± 1e-05 M, concentration(Coenzyme A) 0.0004 M, Ki(NADH) 3e-05 ± 5e-06 M
Rattus norvegicus: dihydrolipoyl dehydrogenase (EC 1.2.4.4 2.3.1.168 1.8.1.4), Bckdha (P11960), Bckdhb (P35738), Dbt (Q99PU6), Dld (Q6P6R2), Bckdha (P11960). Source: Purification, resolution, and reconstitution of rat liver branched-chain alpha-keto acid dehydrogenase complex (PMID 3571202).
  Pyruvate + Coenzyme A + NAD+ => NADH + H+ + Acetyl-CoA + CO2; tissue liver; cofactor Thiamine diphosphate; rate law Michaelis-Menten; pH 7.2, 37 °C; Vmax 1.667e-05 katal g^-1, concentration(Coenzyme A) 0.0002 M, concentration(Thiamine diphosphate) 0.0002 M, concentration(unknown compound) 8.334e-05 katal l^-1, concentration(unknown compound) 0.0038 mg/ml, concentration(unknown compound) 0.0012 mg/ml, concentration(NAD+) 0.001 M, Km(Pyruvate) 0.0022 M
Scheffersomyces stipitis: pyruvate dehydrogenase (acetyl-transferring) (EC 1.2.4.1). Source: Peculiarities of the regulation of fermentation and respiration in the crabtree-negative, xylose-fermenting yeast Pichia stipitis (PMID 8669897).
  NAD+ + Pyruvate + Coenzyme A => CO2 + Acetyl-CoA + NADH + H+; rate law Michaelis-Menten; pH 8.1, 30 °C; concentration(Coenzyme A) 0.0065 M, concentration(Pyruvate) 0 to 0.002 M, Vmax 1.333e-05 to 1.833e-05 mol s^-1 g^-1, Km(Pyruvate) 0.001 M, concentration(NAD+) 0.0025 M
Solanum tuberosum: pyruvate dehydrogenase (acetyl-transferring) (EC 1.2.4.1), P52903, P81419. Source: Comparison of the Kinetic Behavior toward Pyridine Nucleotides of NAD-Linked Dehydrogenases from Plant Mitochondria (PMID 16667685).
  Coenzyme A + Pyruvate + NAD+ => H+ + NADH + CO2 + Acetyl-CoA; tissue tuber; cofactor Thiamine diphosphate; rate law Competitive product inhibition; pH 7.5, 25 °C; concentration(Coenzyme A) 0.0004 M, concentration(Thiamine diphosphate) 0.0004 M, Ki(NADH) 2.5e-05 ± 5e-06 M, Km(NAD+) 0.0002 ± 1e-05 M, concentration(Pyruvate) 0.02 M
Solanum tuberosum: dihydrolipoyl dehydrogenase (EC 1.2.4.1 2.3.1.12 1.8.1.4).
  Pyruvate + NAD+ + Coenzyme A => Acetyl-CoA + H+ + NADH + CO2; rate law Competitive product inhibition; pH 7.5, 25 °C; concentration(Thiamine diphosphate) 0.0002 M, Km(Coenzyme A) 2.9e-05 ± 4.2e-06 M, Ki(NADH) 2.4e-05 ± 4.8e-06 M, concentration(Pyruvate) 0 to 0.001 M, concentration(NAD+) 0 to 0.002 M, Km(NAD+) 0.00027 ± 3e-05 M, Km(Pyruvate) 6.2e-05 ± 6e-06 M, Ki(Acetyl-CoA) 7.9e-05 ± 1.1e-05 M, concentration(Coenzyme A) 0 to 0.0002 M
Sus scrofa: dihydrolipoyl dehydrogenase (EC 1.2.4.1 2.3.1.12 1.8.1.4), PDHA1 (P29804), DLD (P09623). Source: Mammalian alpha-keto acid dehydrogenase complexes. IV. Substrate specificities and kinetic properties of the pig heart pyruvate and 2-oxyoglutarate dehydrogenase complexes (PMID 5812959).
  Coenzyme A + Pyruvate + NAD+ => CO2 + NADH + H+ + Acetyl-CoA; tissue heart muscle; inhibited by alpha-Ketovaline; cofactor Ca2+, Thiamine diphosphate; rate law Competitive inhibition; 25 °C; concentration(Ca2+) 0.0005 M, concentration(Coenzyme A) 4e-05 M, concentration(NAD+) 0.0003 M, Ki(alpha-Ketovaline) 0.0037 M
  Coenzyme A + Pyruvate + NAD+ => CO2 + Acetyl-CoA + H+ + NADH; tissue heart muscle; inhibited by 3-Methyl-2-oxopentanoate; cofactor Ca2+, Thiamine diphosphate; rate law Competitive inhibition; 25 °C; concentration(Coenzyme A) 4e-05 M, concentration(Ca2+) 0.0005 M, concentration(NAD+) 0.0003 M, Ki(3-Methyl-2-oxopentanoate) 0.021 M
  Coenzyme A + Pyruvate + NAD+ => NADH + CO2 + Acetyl-CoA + H+; tissue heart muscle; cofactor Ca2+, Thiamine diphosphate; 25 °C; concentration(NAD+) 0.0003 M, concentration(Coenzyme A) 4e-05 M, concentration(Ca2+) 0.0005 M, Km(Pyruvate) 1.9e-05 M